Pathway: UMP biosynthesis via salvage pathway
Organism: Yersinia pestis bv. Antiqua (strain Angola)

Class: Pyrimidine metabolism

Sub-pathway: UMP from uracil
Step 1 of 1: Uracil phosphoribosyltransferase, gene upp (YpAngola_A3121), UniProt A9QZW6, EC 2.4.2.9
  UMP + diphosphate = 5-phospho-alpha-D-ribose 1-diphosphate + uracil [RHEA:13017]
  Cofactors: Mg(2+)
  Regulation: Allosterically activated by GTP.
  Evidence for the pathway: by sequence model

Sub-pathway: UMP from uridine
Step 1 of 1: Uridine kinase, gene udk (YpAngola_A3195), UniProt A9R2M5, EC 2.7.1.48
  uridine + ATP = UMP + ADP + H(+) [RHEA:16825]
  cytidine + ATP = CMP + ADP + H(+) [RHEA:24674]
  Location: Cytoplasm
  Evidence for the pathway: by sequence model
